AT4G09760, choline synthase (Arabidopsis thaliana)

Lipid-related gene in the LIPID MAPS Proteome Database (LMP010972). Gene ID 826564.

GO function: kinase activity (IEA)
GO process: glycerophospholipid biosynthetic process (IEA)